RHEA:40899: 1-hexadecanoyl-sn-glycero-3-phosphoethanolamine + 1-hexadecanoyl-sn-glycero-3-phosphocholine = 1,2-dihexadecanoyl-sn-glycero-3-phosphoethanolamine + sn-glycerol 3-phosphocholine

Participants:
- 1-hexadecanoyl-sn-glycero-3-phosphoethanolamine [1-hexadecanoyl-sn-glycero-3-phosphoethanolamine zwitterion]: CHEBI:73004; formula C21H44NO7P, charge 0; SMILES CCCCCCCCCCCCCCCC(=O)OC[C@@H](O)COP(=O)([O-])OCC[NH3+]
- 1-hexadecanoyl-sn-glycero-3-phosphocholine: CHEBI:72998; formula C24H50NO7P, charge 0; SMILES CCCCCCCCCCCCCCCC(=O)OC[C@@H](O)COP(=O)([O-])OCC[N+](C)(C)C
- 1,2-dihexadecanoyl-sn-glycero-3-phosphoethanolamine [1,2-dihexadecanoyl-sn-glycero-3-phosphoethanolamine zwitterion]: CHEBI:73005; formula C37H74NO8P, charge 0; SMILES CCCCCCCCCCCCCCCC(=O)OC[C@H](COP(=O)([O-])OCC[NH3+])OC(=O)CCCCCCCCCCCCCCC
- sn-glycerol 3-phosphocholine [choline alfoscerate]: CHEBI:16870; formula C8H20NO6P, charge 0; SMILES C[N+](C)(C)CCOP(=O)([O-])OC[C@H](O)CO
Reaction SMILES (left to right): CCCCCCCCCCCCCCCC(=O)OC[C@@H](O)COP(=O)([O-])OCC[NH3+].CCCCCCCCCCCCCCCC(=O)OC[C@@H](O)COP(=O)([O-])OCC[N+](C)(C)C>>[H][C@@](COC(=O)CCCCCCCCCCCCCCC)(COP(=O)([O-])OCC[NH3+])OC(=O)CCCCCCCCCCCCCCC.C[N+](C)(C)CCOP(=O)([O-])OC[C@H](O)CO
Status: approved, chemically balanced.
Specific form of: a 1-acyl-sn-glycero-3-phosphoethanolamine + a 1-acyl-sn-glycero-3-phosphocholine = sn-glycerol 3-phosphocholine + a 1,2-diacyl-sn-glycero-3-phosphoethanolamine (RHEA:44708)

Enzymes curated in Swiss-Prot (5 proteins, 3 organisms):
- Homo sapiens (Human): ASPG, 60 kDa lysophospholipase (Q86U10; physiological direction left-to-right; by similarity); PLA2G4C, Cytosolic phospholipase A2 gamma (Q9UP65; physiological direction left-to-right; experimental; PMID:19501189)
- Rattus norvegicus (Rat): Aspg, 60 kDa lysophospholipase (O88202; physiological direction left-to-right; experimental; PMID:10320809)
- Mus musculus (Mouse): Aspg, 60 kDa lysophospholipase (A0JNU3; physiological direction left-to-right; by similarity); Pla2g4c, Cytosolic phospholipase A2 gamma (Q64GA5; physiological direction left-to-right; by similarity)

Literature: PMID:10320809, PMID:19501189
